Target: LY75
Organism: Homo sapiens
Identifier: O60449
Protein name: Lymphocyte antigen 75

Regulation collected from pathway and interaction resources:
- AR (Androgen receptor) regulates transcription of LY75 [HTRIdb; PMID 20610535]

Intercellular roles and location: cell surface, extracellular, plasma membrane transmembrane, receptor, transmembrane, transmembrane predicted